MNXR181590: alcohol dehydrogenase [NAD(P)+]

Reaction: neoabietadienal (MNXM165010) + H(+) (MNXM1) + NADPH (MNXM738702) = neoabietadienol (MNXM165011) + NADP(+) (MNXM5)
Mass and charge balanced.
Compounds:
- neoabietadienal (MNXM165010; metacycM:CPD-8711), C20H30O, charge 0, SMILES CC(C)=C1C=C2CCC3[C@](C)(CCC[C@@]3(C)C=O)[C@H]2CC1
- H(+) (MNXM1; mnx:PROTON), H, charge 1, SMILES [H+]
- NADPH (MNXM738702; chebi:57783), C21H26N7O17P3, charge -4, SMILES NC(=O)C1=CN([C@@H]2O[C@H](COP(=O)([O-])OP(=O)([O-])OC[C@H]3O[C@@H](N4C=NC5=C4N=CN=C5N)[C@H](OP(=O)([O-])[O-])[C@@H]3O)[C@@H](O)[C@H]2O)C=CC1
- neoabietadienol (MNXM165011; metacycM:CPD-8709), C20H32O, charge 0, SMILES CC(C)=C1C=C2CCC3[C@](C)(CO)CCC[C@]3(C)[C@H]2CC1
- NADP(+) (MNXM5; chebi:58349), C21H25N7O17P3, charge -3, SMILES NC(=O)C1=CC=C[N+]([C@@H]2O[C@H](COP(=O)([O-])OP(=O)([O-])OC[C@H]3O[C@@H](N4C=NC5=C4N=CN=C5N)[C@H](OP(=O)([O-])[O-])[C@@H]3O)[C@@H](O)[C@H]2O)=C1
EC numbers: 1.1.1.71 (alcohol dehydrogenase [NAD(P)(+)])

The same reaction in each source database:
- ModelSEED rxn36264 (alcohol dehydrogenase [NAD(P)+]; ALCOHOL-DEHYDROGENASE-NADP+-RXN.c.metaexp.CPD-8709_CPD-8711_NADP_NADPH; alcohol dehydrogenase [NAD(P)]; alcohol:NAD(P)+ oxidoreductase; aldehyde reductase (NADPH/NADH); retinal reductase): NADP + neoabietadienol = NADPH + H+ + neoabietadienal
